Relations of Homo sapiens DYNC1LI1 in Comparative Toxicogenomics Database, through Pathway Commons
Pathway Commons computed the links between genes from records about chemicals. Many just mean that two genes share a chemical or a treatment in the cited papers.

DYNC1LI1 has its expression controlled by FGF2 [PMID 37664457]; NOG [PMID 27188386].
DYNC1LI1 has its state changed by AQP7 [PMID 11972053, 32406909]; AQP9 [PMID 11972053, 19341753, 32406909]; AS3MT [PMID 28537708, 32406909]; CTSL [PMID 23968587, 32406909]; GSTO1 [PMID 16930657, 32406909]; OGA; PNP [PMID 12928150, 19248796, 32406909]; SLCO1B1 [PMID 16479312, 32406909].
DYNC1LI1 is affected by 2,2',4,4'-Tetrabromodiphenyl ether [PMID 31675489]; 2,4,6-tribromophenol [PMID 31675489]; Bisphenol B [PMID 34186270]; Enterolactone [PMID 19167446]; FR900359 [PMID 37730182]; N(alpha)-methyl-L-tryptophan [PMID 31054353]; acrolein [PMID 32699268]; alpha-pinene [PMID 32699268]; arsenite(3-) [PMID 32406909]; benzatropine [PMID 34122009]; benzo[a]pyrene diol epoxide I [PMID 19150397]; bisphenol A [PMID 30903817, 31629898, 31675489]; caffeine [PMID 35688186]; clozapine [PMID 34122009]; copper(II) sulfate [PMID 19549813]; coumarin [PMID 35688186]; coumestrol [PMID 19167446]; cyclosporin A [PMID 20106945, 25562108]; dorsomorphin [PMID 27188386]; doxorubicin [PMID 29803840]; entinostat [PMID 27188386]; enzyme inhibitor [PMID 23301498]; hexadecanoic acid [PMID 28073184]; hydralazine [PMID 17183730]; ivermectin [PMID 32959892].
DYNC1LI1 is affected by ozone [PMID 32699268]; perfluorooctanoic acid [PMID 26879310]; phenol red [PMID 31629898]; sodium arsenite [PMID 33939924]; trichostatin A [PMID 26272509, 27188386]; valproic acid [PMID 17183730, 23179753, 24935251, 25979313, 26272509, 27188386]; volatile organic compound [PMID 32699268].
DYNC1LI1 is in a complex with CAPRIN1; G3BP1.